Text mining of the figure suggests these Homo sapiens genes: LRP6, LRP5, CTNNB1, IHH, SHH, SMO, GLI1, SMAD3, SMAD2, SMAD4, SUFU, GLI2, DLX5, RUNX2, MSC

Caption: Hedgehog pathway crosstalk with other signalling pathways in osteogenesis. Hedgehog signalling orchestrates osteoblast differentiation through coordinated interactions with multiple pathways, forming an integrated regulatory network centred on key transcription factors. Ihh‐Wnt crosstalk stabilises β‐catenin to activate RUNX2 and OSX expression, while Shh‐FGF interaction amplifies osteogenic gene transcription (RUNX2/OSX/CREB). The Ihh‐PTHrP feedback loop maintains growth plate homeostasis by reciprocal regulation of these factors. TGF‐β signalling modulates this network through Smad4‐mediated suppression of GLI2 and Smad3‐dependent GLI1/2 activation via PKA inhibition, fine‐tuning Ihh/PTHrP balance. Concurrently, BMP‐Smad1/5/8 activation by GLI2 upregulates RUNX2, OSX and DLX5 to drive bone formation. This multilayered interaction converges on a core osteogenic programme where RUNX2 initiates mesenchymal commitment to osteoprogenitors, while cooperating with OSX and CREB to advance maturation—a late‐stage process progressively independent of Hh input, highlighting its stage‐specific dominance in early lineage specification versus diminishing role in terminal differentiation
Paper: Hedgehog Signalling in Osteogenesis and Bone Metabolism: Molecular Mechanisms, Regulatory Networks and Implications for Skeletal Disease. Rohey Njie, et al. J Cell Mol Med. 2025 Aug;29(16). PMC12379553, F2
Pathway figure: Hedgehog pathway crosstalk with other signalling pathways in osteogenesis
